Organism: Homo sapiens
Source: DisGeNet, disease

Members (5):
- COLEC11, KRT14, MASP1, MITF, MPV17

Category: Pigmentation Disorders